# Reduced folate carrier (RFC) transporter (TC 2.A.48)
Organism: Homo sapiens
Source: UniProt family, family

Members (4):
SLC19A1, SLC19A2, SLC19A3, SLC19A4P